Pathway figure: Terpene synthesis pathway
Paper: Multidimensional regulation of transcription factors: decoding the comprehensive signals of plant secondary metabolism. Hongwei Li, et al. Front Plant Sci. 2025;16(NA). PMC11979206, F2
Candidate Homo sapiens genes, from OCR of the figure and alias matching: DECR1, ATP8A2, MVD, ACAT1, CES1, SOAT1, FPGT, CTSL, NLN, HMGA1, SLC16A1, MCAT, MCPH1, GGPS1, CXCL9, CMPK1, MSX2, MVK, PMVK, GNB1, PAFAH1B1, YWHAE, SF3B1, TET2, ASXL1, CCL28, FDPS

Caption: Terpene synthesis pathway. ACAT, acetyl-coenzyme A C-acetyl­ transferase; HMGS, 3-hydroxy-3-methylglutaryl coenzyme A synthase; HMGR, 3-hydroxy-3-methyl glutaryl coenzyme A reductase; PMK, phosphomevalonate kinase; MPD, mevalonate pyrophosphate decarboxylase; MVA, mevalonic acid; DXS, 1-deoxy-D-xylulose 5-phosphate synthase; DXR, 1-deoxy-D-xylulose-5-phosphate reductoisomerase; MEP, 2-C-methyl-D-erythritol 4-phosphate; IPP, isopenteny pyrophosphate; DMAPP, dimethylallyl diphosphate; GPPS, geranyl diphosphate synthase; GPP, geranyl diphosphate; GGPPS, geranylgeranyl pyrophosphate syn­thase; GGPP, geranylgeranyl diphosphate; CDP-ME,4-(cytidine5’-diphospho)-2-C-methyl-D-erythritol; CDP-MEP, 4-diphosphocytidyl-2-C-methyl-d-erythritol-2-phosphate; G3P,glyceraldehyde 3-phosphate; HMG-CoA,3-hydroxy-3-methylglutaryl-CoA; IDI, isopentenyl diphosphate isomerase; GFPP, geranylfarnesyl diphosphate; GFPPS, geranylfarnesyl diphosphate synthase; FPP, farnesyl pyrophosphate; TS, terpene synthase; MDD, mevalonate diphosphate decarboxylase; MVA-5-P, mevalonate 5-phosphate; MVA-5-PP, mevalonate 5-diphosphate; MPD, mevalonate phosphate decarboxylase; IPK, isopentenyl phosphate kinases; IP, isopentenyl phosphate; MDS, 2-C-methyl-D-erythritol 2,4-cyclodiphosphate synthase; HDS, (E)-4-hydroxy-3-methylbut-2-enyl diphosphate synthase; MCT, 2-C-methyl-D-erythritol 4phosphate synthase; CMK, CDP-ME-kinase; HMBPP, 4-hydroxy-3-methylbut-2-enyl-diphosphate
